EC 1.5.3.1: sarcosine oxidase (BRENDA) (part 2 of 4)
Reaction: sarcosine + H2O + O2 = glycine + formaldehyde + H2O2

Metals and ions:
- Zn2+; Corynebacterium sp., Stenotrophomonas maltophilia [Ida 2005a, Chen 2006]
- Zn2+ (the delta subunit contains a single atom of zinc); Corynebacterium sp. U-96 [Ida 2005b]

Inhibitors (-):
- chemical modifications; Corynebacterium sp. [Hayashi 1983a]
- enzyme is sensitive to SH-reagents; Corynebacterium sp. [Mukouyama 2004]
- no inhibition by Tween 20 and Triton X-100; Bacillus sp. (in: Bacteria) [Liu 2010]
- 2-mercaptoethanol (slight); Paenarthrobacter ureafaciens [Ogushi 1988]
- 5-deaza-FAD (competitive inhibition of flavinylation of apoenzyme); Bacillus sp. (in: Bacteria) [Hassan-Abdallah 2006]
- acetaldehyde; Corynebacterium sp. [Suzuki 1981]
- acetate; Corynebacterium sp. [Suzuki 1981, Hayashi 1983a]
- acetate (competitive); Corynebacterium sp. [Hayashi 1983b, Mukouyama 2004]
- acetate (competitive inhibition with sarcosine); Corynebacterium sp. U-96 [Jorns 1985]
- acetic acid; Corynebacterium sp. U-96 [Hayashi 1983c]
- Ag+ (marked inhibition at 1 mM); Corynebacterium sp. U-96 [Hayashi 1983c]
- Ag+ (strong inhibition); Bacillus sp. (in: Bacteria) [Liu 2010]
- AgNO3 (2 mM, 0% relative activity); Corynebacterium sp. [Suzuki 1981]
- Cd2+; Paenarthrobacter ureafaciens, Corynebacterium sp. [Ogushi 1988, Hayashi 1983b]
- Cd2+ (2 mM, 7% relative activity); Corynebacterium sp. [Suzuki 1981]
- Cd2+ (marked inhibition at 1 mM); Corynebacterium sp. U-96 [Hayashi 1983c]
- Cu2+ (2 mM, 0% relative activity); Corynebacterium sp. [Suzuki 1981]
- Cu2+ (marked inhibition at 1 mM); Corynebacterium sp. U-96 [Hayashi 1983c]
- diethyldicarbonate; Corynebacterium sp. [Hayashi 1983a]
- dithiothreitol; Paenarthrobacter ureafaciens [Ogushi 1988]
- EDTA (not); Streptomyces sp., Bacillus sp. (in: Bacteria) [Inouye 1987, Matsuda 1987]
- EDTA (slight); Paenarthrobacter ureafaciens [Ogushi 1988]
- Fe3+; Bacillus sp. (in: Bacteria) [Matsuda 1987]
- Fe3+ (not inhibitory); Corynebacterium sp. [Suzuki 1981]
- formaldehyde; Corynebacterium sp. [Suzuki 1981]
- Furoic acid; Bacillus sp. BSD-8 [Pietra 2015]
- glycine; Corynebacterium sp. U-96 [Hayashi 1983c]
- Hg2+; Corynebacterium sp. U-96 [Hayashi 1983c]
- Hg2+ (2 mM, 0% relative activity); Corynebacterium sp. [Suzuki 1981]
- Hg2+ (strong inhibition); Bacillus sp. (in: Bacteria) [Liu 2010]
- Hydroxylamine hydrochloride; Streptomyces sp. [Inouye 1987]
- iodoacetamide; Paenarthrobacter ureafaciens, Corynebacterium sp. [Ogushi 1988, Hayashi 1983a]
- iodoacetamide (2 mM, 4% relative activity); Corynebacterium sp. [Suzuki 1981]
- iodoacetamide (inactivation by modification of 2 specific lysine residues, one of which is Lys358, pH-depedency of inactivation in presence and absence of competitive inhibitor acetate lowerig the pKa for the epsilon-amino groups, inactivation kinetics at different pH-values); Corynebacterium sp. [Mukouyama 2004]
- iodoacetate; Paenarthrobacter ureafaciens, Corynebacterium sp., Cylindrocarpon didymum [Ogushi 1988, Suzuki 1981, Mori 1980]
- iodoacetic acid; Corynebacterium sp. U-96 [Hayashi 1983c]
- Methoxyacetate (competitive); Corynebacterium sp. [Hayashi 1983b]
- Methoxyacetic acid; Corynebacterium sp. U-96 [Hayashi 1983c]
- methylthioacetate; Bacillus sp. (in: Bacteria) [Hassan-Abdallah 2008b]
- methylthioacetate (comparison of complexes with wild-type and mutant Y317F); Bacillus sp. (in: Bacteria) [Zhao 2005]
- methylthioacetate (competitive); Bacillus sp. (in: Bacteria) [Zhao 2008]
- N-(cyclopropyl)glycin (suicide substrate); Bacillus sp. (in: Bacteria) [Hassan-Abdallah 2008b]
- N-(cyclpopropyl)glycine (mechanism-based inhibitor, discussion of mechanism); Bacillus sp. (in: Bacteria) [Zhao 2000]
- N-bromosuccinimide; Streptomyces sp., Bacillus sp. (in: Bacteria) [Inouye 1987, Matsuda 1987]
- N-cyclopropylglycine (reaction leads to an inactivated species. The polar mechanism is energetically the most favorable. The first rate-limiting step is the N-cyclopropylglycine binding to the flavin ring which simultaneously proceeds with the ring-opening of the N-cyclopropylglycine cyclopropyl group. This step corresponds to the nucleophilic attack of the cyclopropyl group (C3 atom) to the flavin ring (C4a atom)); Bacillus sp. B-0618 [Shoji 2020]
- N-ethylmaleimide; Paenarthrobacter ureafaciens [Ogushi 1988]
- N-ethylmaleimide (2 mM, 20% relative activity); Corynebacterium sp. [Suzuki 1981]
- Ni2+; Streptomyces sp. [Inouye 1987]
- o-phenanthroline; Paenarthrobacter ureafaciens [Ogushi 1988]
- o-phenanthroline (slight); Cylindrocarpon didymum [Mori 1980]
- p-chloromercuribenzoate; Paenarthrobacter ureafaciens, Cylindrocarpon didymum, Corynebacterium sp. [Ogushi 1988, Mori 1980, Hayashi 1983a]
- p-chloromercuribenzoate (0.01 mM, 0% relative activity); Corynebacterium sp. [Suzuki 1981]
- p-chloromercuribenzoate (not inhibitory); Streptomyces sp., Bacillus sp. (in: Bacteria) [Inouye 1987, Matsuda 1987]
- Pb2+; Corynebacterium sp. [Hayashi 1983b]
- Pb2+ (marked inhibition at 1 mM); Corynebacterium sp. U-96 [Hayashi 1983c]
- phenylhydrazine (slight); Cylindrocarpon didymum [Mori 1980]
- propionate; Corynebacterium sp. [Suzuki 1981]
- propionate (competitive); Corynebacterium sp. [Hayashi 1983b]
- propionic acid; Corynebacterium sp. U-96 [Hayashi 1983c]
- pyrrole-2-carboxylate; Bacillus sp. (in: Bacteria) [Hassan-Abdallah 2008b]
- pyrrole-2-carboxylate (comparison of complexes with wild-type and mutant Y317F); Bacillus sp. (in: Bacteria) [Zhao 2005]
- SDS; Streptomyces sp. [Inouye 1987]
- SDS (strong inhibition); Bacillus sp. (in: Bacteria) [Liu 2010]
- sodium lauryl sulfate (2 mM, 0% relative activity); Corynebacterium sp. [Suzuki 1981]
- sulfit (nearly complete inhibition (93%) of activity when assays are conducted in the presence of excess sulfite); Corynebacterium sp. U-96 [Jorns 1985]
- Tween 80 (strong inhibition); Bacillus sp. (in: Bacteria) [Liu 2010]
- Zn2+; Streptomyces sp., Paenarthrobacter ureafaciens, Bacillus sp. (in: Bacteria), Corynebacterium sp. [Inouye 1987, Ogushi 1988, Matsuda 1987, Hayashi 1983b]
- Zn2+ (2 mM, 7% relative activity); Corynebacterium sp. [Suzuki 1981]
- Zn2+ (marked inhibition at 1 mM); Corynebacterium sp. U-96 [Hayashi 1983c]

IC50:
- 200 mM for glycine (IC50 above 200 mM, at pH 8.0 and 30°C); Corynebacterium sp. U-96 [Hayashi 1983c]
- 200 mM for iodoacetic acid (IC50 equal or less 200 mM, at pH 8.0 and 30°C); Corynebacterium sp. U-96 [Hayashi 1983c]
- 25 mM for acetic acid (at pH 8.0 and 30°C); Corynebacterium sp. U-96 [Hayashi 1983c]
- 35 mM for Methoxyacetic acid (at pH 8.0 and 30°C); Corynebacterium sp. U-96 [Hayashi 1983c]
- 35 mM for propionic acid (at pH 8.0 and 30°C); Corynebacterium sp. U-96 [Hayashi 1983c]

KM:
- kinetic parameters for formation of charge transfer complexes with enzyme and substrate or an inhibitor; Bacillus sp. (in: Bacteria) [Zhao 2006]
- steady-state kinetics relative to pH, stopped-flow spectroscopy; Corynebacterium sp. [Saito 2012]
- 0.01 mM for sarcosine (R49K mutant, pH 8.0, 25°C); Bacillus sp. (in: Bacteria) [Hassan-Abdallah 2008b]
- 0.0312 mM for oxygen (K171R mutant enzyme, pH 8.0, 25°C); Corynebacterium sp. U-96 [Saito 2007]
- 0.0329 mM for oxygen (wild-type enzyme, pH 8.0, 25°C); Corynebacterium sp. U-96 [Saito 2007]
- 0.13 mM for O2; Corynebacterium sp. [Suzuki 1981]
- 0.25 mM for N-Methyl-L-alanine (wild-type, 37°C, pH not specified in the publication); Thermomicrobium roseum [Xin 2019]
- 0.25 mM for O2 (at pH 8.0 and 30°C); Corynebacterium sp. U-96 [Hayashi 1983c]
- 0.285 mM for sarcosine (immobilized enzyme on alkylamine glass beads, pH 7.8, 37°C); Arthrobacter sp. [Pundir 2011]
- 0.29 mM for sarcosine (native enzyme, pH 8.0, 25°C); Bacillus sp. (in: Bacteria) [Hassan-Abdallah 2008b]
- 0.31 mM for 2,6-dichlorophenolindophenol; Corynebacterium sp. [Suzuki 1981]
- 0.386 mM for oxygen (K171A mutant enzyme, pH 8.0, 25°C); Corynebacterium sp. U-96 [Saito 2007]
- 0.58 mM for N-Methyl-L-leucine; Streptomyces sp. [Inouye 1987]
- 0.73 mM for oxygen (K171D mutant enzyme, pH 8.0, 25°C); Corynebacterium sp. U-96 [Saito 2007]
- 0.91 mM for sarcosine; Streptomyces sp. [Inouye 1987]
- 1.379 mM for sarcosine (immobilized enzyme on arylamine glass beads, pH 7.8, 37°C); Arthrobacter sp. [Pundir 2011]
- 1.47 mM for sarcosine (K171A mutant enzyme, pH 8.0, 25°C); Corynebacterium sp. U-96 [Saito 2007]
- 1.6 mM for N-Methyl-DL-alanine; Streptomyces sp. [Inouye 1987]
- 1.67 mM for phenazine methosulfate; Corynebacterium sp. [Suzuki 1981]
- 1.72 mM for sarcosine (K171R mutant enzyme, pH 8.0, 25°C); Corynebacterium sp. U-96 [Saito 2007]
- 106 mM for N-Methyl-L-leucine; Bacillus sp. (in: Bacteria) [Matsuda 1987]
- 112.5 mM for sarcosine (wild-type, reconstituted in presence of 7-methyl-8-chloro-10-(1'-D-ribityl) isoalloxazine, pH not specified in the publication, 37°C); Thermomicrobium roseum [Zheng 2018]
- 12.2 mM for sarcosine; Bacillus sp. (in: Bacteria) [Matsuda 1987]
- 128.9 mM for sarcosine (mutant F235V/F339L, pH not specified in the publication, 37°C); Thermomicrobium roseum [Zheng 2018]
- 134.7 mM for sarcosine (wild-type, reconstituted in presence of 7,8-diethyl-10-(1'-D-ribityl) isoalloxazine, pH not specified in the publication, 37°C); Thermomicrobium roseum [Zheng 2018]
- 136.5 mM for N-methyl-L-tryptophan (wild-type, 37°C, pH not specified in the publication); Thermomicrobium roseum [Xin 2019]
- 137.2 mM for sarcosine (wild-type, reconstituted in presence of FAD, pH not specified in the publication, 37°C); Thermomicrobium roseum [Zheng 2018]
- 141.6 mM for sarcosine (native enzyme, reconstructed in aqueous, pH 8.0, 37°C); Bacillus sp. (in: Bacteria) [Xin 2016]
- 141.65 mM for sarcosine (37°C, pH 8.0, soluble enzyme); Bacillus sp. BSD-8 [Tong 2014]
- 142.3 mM for sarcosine (native enzyme, reconstructed with 20% dimethyl sulfoxide, pH 8.0, 37°C); Bacillus sp. (in: Bacteria) [Xin 2016]
- 153.6 mM for sarcosine (wild-type, reconstituted in presence of isoalloxazine, pH not specified in the publication, 37°C); Thermomicrobium roseum [Zheng 2018]
- 154.3 mM for 2-isopropyl-4-(methylaminomethyl)thiazole (wild-type, 37°C, pH not specified in the publication); Thermomicrobium roseum [Xin 2019]
- 16.5 mM for N-Methyl-DL-alanine; Paenarthrobacter ureafaciens [Ogushi 1988]
- 168.5 mM for N-Methyl-L-leucine (wild-type, 37°C, pH not specified in the publication); Thermomicrobium roseum [Xin 2019]
- 17.4 mM for sarcosine (K358R mutant enzyme, pH 8.0, 25°C); Corynebacterium sp. U-96 [Saito 2007]
- 173 mM for N-Methyl-DL-valine; Bacillus sp. (in: Bacteria) [Matsuda 1987]
- 177.8 mM for N-methyl-L-phenylalanine (wild-type, 37°C, pH not specified in the publication); Thermomicrobium roseum [Xin 2019]
- 183.1 mM for sarcosine (wild-type, reconstituted in presence of 7-bromo-8-methyl-10-(1'-D-ribityl) isoalloxazine, pH not specified in the publication, 37°C); Thermomicrobium roseum [Zheng 2018]
- 19.7 mM for sarcosine (wild-type, reconstituted in presence of 7-chloro-8-ethyl-10-(1'-D-ribityl) isoalloxazine, pH not specified in the publication, 37°C); Thermomicrobium roseum [Zheng 2018]
- 2.7 mM for potassium ferricyanide; Corynebacterium sp. [Suzuki 1981]
- 2.75 mM for sarcosine (K171D mutant enzyme, pH 8.0, 25°C); Corynebacterium sp. U-96 [Saito 2007]
- 2.76 mM for sarcosine (wild-type enzyme, pH 8.0, 25°C); Corynebacterium sp. U-96 [Saito 2007]
- 21 mM for sarcosine (at pH 8.0 and 30°C); Corynebacterium sp. U-96 [Hayashi 1983c]
- 244.7 mM for N-methyl-L-aspartate (wild-type, 37°C, pH not specified in the publication); Thermomicrobium roseum [Xin 2019]
- 258.4 mM for 4-(ethylaminomethyl)pyridine (wild-type, 37°C, pH not specified in the publication); Thermomicrobium roseum [Xin 2019]
- 28.8 mM for sarcosine (R49K mutant, pH 8.0, 25°C); Bacillus sp. (in: Bacteria) [Hassan-Abdallah 2008b]
- 3.1 mM for sarcosine (pH 8.5, 60°C); Bacillus sp. (in: Bacteria) [Guo 2006, Liu 2010]
- 3.4 mM for sarcosine; Corynebacterium sp. [Suzuki 1981]
- 324.5 mM for N-methyl-D-proline (wild-type, 37°C, pH not specified in the publication); Thermomicrobium roseum [Xin 2019]
- 4.2 mM for sarcosine; Achromobacter denitrificans [Kim 1987]
- 47.2 mM for sarcosine (wild-type, reconstituted in presence of 3-methyl-7,8-dimethyl-10-(1'-D-ribityl) isoalloxazine, pH not specified in the publication, 37°C); Thermomicrobium roseum [Zheng 2018]
- 47.94 mM for sarcosine (37°C, pH 8.0, poly-lysine modified enzyme); Bacillus sp. BSD-8 [Tong 2014]
- 50 mM for sarcosine (free enzyme, pH 7.8, 37°C); Arthrobacter sp. [Pundir 2011]
- 6.4 mM for sarcosine; Paenarthrobacter ureafaciens [Ogushi 1988]
- 6.7 mM for N-Methyl-DL-valine; Streptomyces sp. [Inouye 1987]
- 6.8 mM for N-Methyl-DL-alanine; Bacillus sp. (in: Bacteria) [Matsuda 1987]
- 61.2 mM for sarcosine (wild-type, 37°C, pH not specified in the publication); Thermomicrobium roseum [Xin 2019]
- 7.6 mM for sarcosine (native enzyme, pH 8.0, 25°C); Bacillus sp. (in: Bacteria) [Hassan-Abdallah 2008b]
- 8.7 mM for N-Methyl-DL-alanine; Corynebacterium sp. [Suzuki 1981]
- 81.9 mM for sarcosine (wild-type, reconstituted in presence of FMN, pH not specified in the publication, 37°C); Thermomicrobium roseum [Zheng 2018]
- 85.9 mM for sarcosine (wild-type, reconstituted in presence of 7-methyl-8-bromo-10-(1'-D-ribityl) isoalloxazine, pH not specified in the publication, 37°C); Thermomicrobium roseum [Zheng 2018]
- 98 mM for L-proline (wild-type, 37°C, pH not specified in the publication); Thermomicrobium roseum [Xin 2019]

kcat:
- 0.00004 s-1 for 4-(ethylaminomethyl)pyridine (wild-type, 37°C, pH not specified in the publication); Thermomicrobium roseum [Xin 2019]
- 0.0003 s-1 for L-proline (wild-type, 37°C, pH not specified in the publication); Thermomicrobium roseum [Xin 2019]
- 0.001 s-1 for sarcosine (mutant F235V/F339L, pH not specified in the publication, 37°C); Thermomicrobium roseum [Zheng 2018]
- 0.001 s-1 for sarcosine (wild-type, reconstituted in presence of 7,8-diethyl-10-(1'-D-ribityl) isoalloxazine, pH not specified in the publication, 37°C); Thermomicrobium roseum [Zheng 2018]
- 0.001 s-1 for sarcosine (wild-type, reconstituted in presence of 7-methyl-8-bromo-10-(1'-D-ribityl) isoalloxazine, pH not specified in the publication, 37°C); Thermomicrobium roseum [Zheng 2018]
- 0.001 s-1 for sarcosine (wild-type, reconstituted in presence of FAD, pH not specified in the publication, 37°C); Thermomicrobium roseum [Zheng 2018]
- 0.0011 s-1 for sarcosine (wild-type, reconstituted in presence of 7-methyl-8-chloro-10-(1'-D-ribityl) isoalloxazine, pH not specified in the publication, 37°C); Thermomicrobium roseum [Zheng 2018]
- 0.0011 s-1 for sarcosine (wild-type, reconstituted in presence of isoalloxazine, pH not specified in the publication, 37°C); Thermomicrobium roseum [Zheng 2018]
- 0.0013 s-1 for sarcosine (wild-type, reconstituted in presence of 7-bromo-8-methyl-10-(1'-D-ribityl) isoalloxazine, pH not specified in the publication, 37°C); Thermomicrobium roseum [Zheng 2018]
- 0.0013 s-1 for sarcosine (wild-type, reconstituted in presence of 7-chloro-8-ethyl-10-(1'-D-ribityl) isoalloxazine, pH not specified in the publication, 37°C); Thermomicrobium roseum [Zheng 2018]
- 0.0013 s-1 for sarcosine (wild-type, reconstituted in presence of FMN, pH not specified in the publication, 37°C); Thermomicrobium roseum [Zheng 2018]
- 0.0015 s-1 for sarcosine (wild-type, reconstituted in presence of 3-methyl-7,8-dimethyl-10-(1'-D-ribityl) isoalloxazine, pH not specified in the publication, 37°C); Thermomicrobium roseum [Zheng 2018]
- 0.004 s-1 for N-Methyl-L-alanine (wild-type, 37°C, pH not specified in the publication); Thermomicrobium roseum [Xin 2019]
- 0.0045 s-1 for N-methyl-L-tryptophan (wild-type, 37°C, pH not specified in the publication); Thermomicrobium roseum [Xin 2019]
- 0.0048 s-1 for N-methyl-D-proline (wild-type, 37°C, pH not specified in the publication); Thermomicrobium roseum [Xin 2019]
- 0.0049 s-1 for sarcosine (K265Q mutant, pH 8.0, 25°C); Bacillus sp. (in: Bacteria) [Zhao 2008]
- 0.0066 s-1 for sarcosine (K265A mutant, pH 8.0, 25°C); Bacillus sp. (in: Bacteria) [Zhao 2008]
- 0.0076 s-1 for sarcosine (K265M mutant, pH 8.0, 25°C); Bacillus sp. (in: Bacteria) [Zhao 2008]
- 0.009 s-1 for N-methyl-L-phenylalanine (wild-type, 37°C, pH not specified in the publication); Thermomicrobium roseum [Xin 2019]
- 0.0113 s-1 for sarcosine (K358R mutant enzyme, pH 8.0, 25°C); Corynebacterium sp. U-96 [Saito 2007]
- 0.0295 s-1 for N-methyl-L-aspartate (wild-type, 37°C, pH not specified in the publication); Thermomicrobium roseum [Xin 2019]
- 0.0458 s-1 for 2-isopropyl-4-(methylaminomethyl)thiazole (wild-type, 37°C, pH not specified in the publication); Thermomicrobium roseum [Xin 2019]
- 0.053 s-1 for sarcosine (wild-type, 37°C, pH not specified in the publication); Thermomicrobium roseum [Xin 2019]
- 0.0537 s-1 for N-Methyl-L-leucine (wild-type, 37°C, pH not specified in the publication); Thermomicrobium roseum [Xin 2019]
- 0.115 s-1 for sarcosine (native enzyme, reconstructed with 20% dimethyl sulfoxide, pH 8.0, 37°C); Bacillus sp. (in: Bacteria) [Xin 2016]
- 0.204 s-1 for sarcosine (native enzyme, reconstructed in aqueous, pH 8.0, 37°C); Bacillus sp. (in: Bacteria) [Xin 2016]
- 0.272 s-1 for sarcosine (K265R mutant, pH 8.0, 25°C); Bacillus sp. (in: Bacteria) [Zhao 2008]
- 101 s-1 for sarcosine (native enzyme, pH 8.0, 25°C); Bacillus sp. (in: Bacteria) [Hassan-Abdallah 2008b]
- 18.5 s-1 for sarcosine (wild-type enzyme, pH 8.0, 25°C); Corynebacterium sp. U-96 [Saito 2007]
- 18.9 s-1 for oxygen (wild-type enzyme, pH 8.0, 25°C); Corynebacterium sp. U-96 [Saito 2007]
- 2.2 s-1 for N-ethylglycine; Corynebacterium sp. [Suzuki 1981]
- 2.25 s-1 for sarcosine (K171A mutant enzyme, pH 8.0, 25°C); Corynebacterium sp. U-96 [Saito 2007]
- 2.64 s-1 for sarcosine (K171D mutant enzyme, pH 8.0, 25°C); Corynebacterium sp. U-96 [Saito 2007]
- 2.7 s-1 for sarcosine (R49K mutant, pH 8.0, 25°C); Bacillus sp. (in: Bacteria) [Hassan-Abdallah 2008b]
- 20.3 s-1 for sarcosine (pH 8.5, 60°C); Bacillus sp. (in: Bacteria) [Guo 2006]
- 3.4 s-1 for N-Methyl-L-alanine; Corynebacterium sp. [Suzuki 1981]
- 4.1 s-1 for N-Methyl-DL-alanine; Paenarthrobacter ureafaciens [Ogushi 1988]
- 45.8 s-1 for sarcosine (native protein, pH 8.0, 25°C); Bacillus sp. (in: Bacteria) [Zhao 2008]
- 5.8 s-1 for sarcosine; Paenarthrobacter ureafaciens, Corynebacterium sp. [Ogushi 1988, Suzuki 1981]
- 6.1 s-1 for oxygen (K171D mutant enzyme, pH 8.0, 25°C); Corynebacterium sp. U-96 [Saito 2007]
- 7.4 s-1 for oxygen (K171A mutant enzyme, pH 8.0, 25°C); Corynebacterium sp. U-96 [Saito 2007]
- 9.23 s-1 for sarcosine (K171R mutant enzyme, pH 8.0, 25°C); Corynebacterium sp. U-96 [Saito 2007]
- 9.8 s-1 for oxygen (K171R mutant enzyme, pH 8.0, 25°C); Corynebacterium sp. U-96 [Saito 2007]

kcat/KM:
- 0.000007 mM-1 s-1 for sarcosine (wild-type, reconstituted in presence of 7-bromo-8-methyl-10-(1'-D-ribityl) isoalloxazine, pH not specified in the publication, 37°C); Thermomicrobium roseum [Zheng 2018]
- 0.0000073 mM-1 s-1 for sarcosine (wild-type, reconstituted in presence of FAD, pH not specified in the publication, 37°C); Thermomicrobium roseum [Zheng 2018]
- 0.0000073 mM-1 s-1 for sarcosine (wild-type, reconstituted in presence of isoalloxazine, pH not specified in the publication, 37°C); Thermomicrobium roseum [Zheng 2018]
- 0.0000075 mM-1 s-1 for sarcosine (wild-type, reconstituted in presence of 7,8-diethyl-10-(1'-D-ribityl) isoalloxazine, pH not specified in the publication, 37°C); Thermomicrobium roseum [Zheng 2018]
- 0.0000078 mM-1 s-1 for sarcosine (mutant F235V/F339L, pH not specified in the publication, 37°C); Thermomicrobium roseum [Zheng 2018]
- 0.0000097 mM-1 s-1 for sarcosine (wild-type, reconstituted in presence of 7-methyl-8-chloro-10-(1'-D-ribityl) isoalloxazine, pH not specified in the publication, 37°C); Thermomicrobium roseum [Zheng 2018]
- 0.0000112 mM-1 s-1 for sarcosine (wild-type, reconstituted in presence of 7-methyl-8-bromo-10-(1'-D-ribityl) isoalloxazine, pH not specified in the publication, 37°C); Thermomicrobium roseum [Zheng 2018]
- 0.000015 mM-1 s-1 for N-methyl-D-proline (wild-type, 37°C, pH not specified in the publication); Thermomicrobium roseum [Xin 2019]
- 0.0000157 mM-1 s-1 for sarcosine (wild-type, reconstituted in presence of FMN, pH not specified in the publication, 37°C); Thermomicrobium roseum [Zheng 2018]
- 0.0000307 mM-1 s-1 for sarcosine (wild-type, reconstituted in presence of 3-methyl-7,8-dimethyl-10-(1'-D-ribityl) isoalloxazine, pH not specified in the publication, 37°C); Thermomicrobium roseum [Zheng 2018]
- 0.000033 mM-1 s-1 for N-methyl-L-tryptophan (wild-type, 37°C, pH not specified in the publication); Thermomicrobium roseum [Xin 2019]
- 0.00004 mM-1 s-1 for 4-(ethylaminomethyl)pyridine (wild-type, 37°C, pH not specified in the publication); Thermomicrobium roseum [Xin 2019]
- 0.000051 mM-1 s-1 for N-methyl-L-phenylalanine (wild-type, 37°C, pH not specified in the publication); Thermomicrobium roseum [Xin 2019]
- 0.0000683 mM-1 s-1 for sarcosine (wild-type, reconstituted in presence of 7-chloro-8-ethyl-10-(1'-D-ribityl) isoalloxazine, pH not specified in the publication, 37°C); Thermomicrobium roseum [Zheng 2018]
- 0.00012 mM-1 s-1 for N-methyl-L-aspartate (wild-type, 37°C, pH not specified in the publication); Thermomicrobium roseum [Xin 2019]
- 0.00021 mM-1 s-1 for N-Methyl-L-leucine (wild-type, 37°C, pH not specified in the publication); Thermomicrobium roseum [Xin 2019]
- 0.0003 mM-1 s-1 for L-proline (wild-type, 37°C, pH not specified in the publication); Thermomicrobium roseum [Xin 2019]
- 0.00033 mM-1 s-1 for 2-isopropyl-4-(methylaminomethyl)thiazole (wild-type, 37°C, pH not specified in the publication); Thermomicrobium roseum [Xin 2019]
- 0.000808 mM-1 s-1 for sarcosine (native enzyme, reconstructed with 20% dimethyl sulfoxide, pH 8.0, 37°C); Bacillus sp. (in: Bacteria) [Xin 2016]
- 0.00087 mM-1 s-1 for sarcosine (wild-type, 37°C, pH not specified in the publication); Thermomicrobium roseum [Xin 2019]
- 0.00144 mM-1 s-1 for sarcosine (native enzyme, reconstructed in aqueous, pH 8.0, 37°C); Bacillus sp. (in: Bacteria) [Xin 2016]
- 0.016 mM-1 s-1 for N-Methyl-L-alanine (wild-type, 37°C, pH not specified in the publication); Thermomicrobium roseum [Xin 2019]

Specific activity:
- 1.1 µmol/min/mg (apoenzyme lacking FAD); Bacillus sp. (in: Bacteria) [Hassan-Abdallah 2005]
- 1.81 µmol/min/mg (immobilized enzyme on alkylamine glass beads, pH 7.8, 37°C); Arthrobacter sp. [Pundir 2011]
- 2.02 µmol/min/mg (immobilized enzyme on arylamine glass beads, pH 7.8, 37°C); Arthrobacter sp. [Pundir 2011]
- 2.38 µmol/min/mg (soluble enzyme, pH 7.8, 37°C); Arthrobacter sp. [Pundir 2011]
- 23.2 µmol/min/mg (pH 8.0, 25°C, mutant C315A, presence of 8-nor-8-chloro-FAD); Bacillus sp. (in: Bacteria) [Hassan-Abdallah 2006]
- 25 µmol/min/mg; Streptomyces sp. [Inouye 1987]
- 27 µmol/min/mg (apoenzyme reconstituted with FAD); Bacillus sp. (in: Bacteria) [Hassan-Abdallah 2005]
- 27.6 µmol/min/mg; Cylindrocarpon didymum [Mori 1980]
- 3 µmol/min/mg (apoenzyme reconstituted with 8-nor-8-chloro-FAD); Bacillus sp. (in: Bacteria) [Hassan-Abdallah 2005]
- 34.7 µmol/min/mg (native enzyme); Bacillus sp. (in: Bacteria) [Hassan-Abdallah 2005]
- 4.1 µmol/min/mg (pH 8.0, 25°C, mutant C315A, presence of FAD); Bacillus sp. (in: Bacteria) [Hassan-Abdallah 2006]
- 44.8 µmol/min/mg (pH 8.0, 25°C, native enzyme); Bacillus sp. (in: Bacteria) [Hassan-Abdallah 2006]
- 7.3 µmol/min/mg; Paenarthrobacter ureafaciens [Ogushi 1988]
- 8.93 µmol/min/mg; Corynebacterium sp. [Suzuki 1981]

Function:
- the recombinant alpha subunit forms a dimeric structure and behaves as an NADH dehydrogenase, while the beta subunit is a tetramer that has sarcosine oxidase and L-proline dehydrogenase activity.. The SOX complex assembles into the hetero-octameric (alphabeta)4 form and shows NADH dehydrogenase activity, structure of isolated subunit tetramers, overview; Thermococcus kodakarensis [Lee 2012]
- metabolism (hydride-transfer is the most energetically favorable mechanism. Hydrogen is not transferred in the hydride state (H-) but in a hydrogen atom state. A single electron is simultaneously transferred from sarcosine to flavin through their overlapping orbitals, the reaction mechanism can be labeled the hydrogen-atom coupled electron-transfer (HACET) mechanism. Sarcosine is moved close to the flavin ring because of a small charge transfer and the positively charged residues (Arg49, Arg52, and Lys348) near the active site play a prominent role in stabilizing the sarcosine-flavin complex); Bacillus sp. B-0618 [Abe 2017]
- physiological function (sarcosine oxidase catalyzes the oxidation of the methyl group in sarcosine and transfer of the oxidized methyl group into the one-carbon metabolic pool, yielding equimolar glycine, hydrogen peroxide, and formaldehyde or 5,10-methylenetetrahydrofolate); Thermococcus kodakarensis [Lee 2012]

Localisation:
- peroxisome (membrane); Cricetulus griseus, Mus musculus [Chikayama 2000]

References:
[Inouye 1987] Inouye, Y.; Nishimura, M.; Matsuda, Y.; Hoshika, H.; Iwasaki, H.; Hujimura, K.; Asano, K.; Nakamura, S. Purification and characterization of sarcosine oxidase of Streptomyces origin (1987), Chem. Pharm. Bull., 35, 4194-4202.
[Ogushi 1988] Ogushi, S.; Nagao, K.; Emi, S.; Ando, M.; Tsuru, D. Sarcosine oxidase from Arthrobacter urefaciens: Purification and some properties (1988), Chem. Pharm. Bull., 36, 1445-1450.
[Matsuda 1987] Matsuda, Y.; Hoshika, H.; Inouye, Y.; Ikuta, S.; Matsuura, K.; Nakamura, S. Purification and characterization of sarcosine oxidase of Bacillus origin (1987), Chem. Pharm. Bull., 35, 711-717.
[Kim 1987] Kim, J.M.; Shimizu, S.; Yamada, H. Crystallization and characterization of sarcosine oxidase from Alcaligenes denitrificans subsp. denitrificans (1987), Agric. Biol. Chem., 51, 1167-1168.
[Suzuki 1981] Suzuki, M. Purification and some properties of sarcosine oxidase from Corynebacterium sp. U-96 (1981), J. Biochem., 89, 599-607.
[Mori 1980] Mori, N.; Sano, M.; Tani, Y.; Yamada, H. Purification and properties of sarcosine oxidase from Cylindrocarpum didymum M-1 (1980), Agric. Biol. Chem., 44, 1391-1397.
[Hayashi 1983a] Hayashi, S.; Suzuki, M.; Nakamura, S. Chemical modification of Corynebacterium sarcosine oxidase: role of sulfhydryl and histidyl groups (1983), J. Biochem., 94, 551-558.
[Hayashi 1983b] Hayashi, S.; Suzuki, M.; Nakamura, S. Steady-state kinetics and spectral properties of Corynebacterium sarcosine oxidase (1983), Biochim. Biophys. Acta, 742, 630-636.
[Chikayama 2000] Chikayama, M.; Ohsumi, M.; Yokota, S. Enzyme cytochemical localization of sarcosine oxidase activity in the liver and kidney of several mammals (2000), Histochem. Cell Biol., 113, 489-495.
[Zhao 2000] Zhao, G.; Qu, J.; Davis, F.A.; Jorns, M.S. Inactivation of monomeric sarcosine oxidase by reaction with N-(cyclopropyl)glycine (2000), Biochemistry, 39, 14341-14347.
[Mukouyama 2004] Mukouyama, E.B.; Oguchi, M.; Kodera, Y.; Maeda, T.; Suzuki, H. Low pKa lysine residues at the active site of sarcosine oxidase from Corynebacterium sp. U-96 (2004), Biochem. Biophys. Res. Commun., 320, 846-851.
[Guo 2006] Guo, K.; Ma, X.; Sun, G.; Zhao, Y.; Li, X.; Zhao, W.; Kai, L. Expression and characterization of a thermostable sarcosine oxidase (SOX) from Bacillus sp. in Escherichia coli (2006), Appl. Microbiol. Biotechnol., 73, 559-566.
[Ida 2005a] Ida, K.; Moriguchi, T.; Suzuki, H. Crystal structure of heterotetrameric sarcosine oxidase from Corynebacterium sp. U-96 (2005), Biochem. Biophys. Res. Commun., 333, 359-366.
[Zhao 2005] Zhao, G.; Jorns, M.S. Ionization of zwitterionic amine substrates bound to monomeric sarcosine oxidase (2005), Biochemistry, 44, 16866-16874.
[Hassan-Abdallah 2005] Hassan-Abdallah, A.; Bruckner, R.C.; Zhao, G.; Jorns, M.S. Biosynthesis of covalently bound flavin: isolation and in vitro flavinylation of the monomeric sarcosine oxidase apoprotein (2005), Biochemistry, 44, 6452-6462.
[Zhao 2006] Zhao, G.; Jorns, M.S. Spectral and kinetic characterization of the michaelis charge transfer complex in monomeric sarcosine oxidase (2006), Biochemistry, 45, 5985-5992.
[Hassan-Abdallah 2006] Hassan-Abdallah, A.; Zhao, G.; Jorns, M.S. Role of the covalent flavin linkage in monomeric sarcosine oxidase (2006), Biochemistry, 45, 9454-9462.
[Chen 2006] Chen, Z.W.; Hassan-Abdulah, A.; Zhao, G.; Jorns, M.S.; Mathews, F.S. Heterotetrameric sarcosine oxidase: structure of a diflavin metalloenzyme at 1.85 A resolution (2006), J. Mol. Biol., 360, 1000-1018.
[Hassan-Abdallah 2008b] Hassan-Abdallah, A.; Zhao, G.; Chen, Z.W.; Mathews, F.S.; Schuman Jorns, M. Arginine 49 is a bifunctional residue important in catalysis and biosynthesis of monomeric sarcosine oxidase: a context-sensitive model for the electrostatic impact of arginine to lysine mutations (2008), Biochemistry, 47, 2913-2922.
[Zhao 2008] Zhao, G.; Bruckner, R.C.; Jorns, M.S. Identification of the oxygen activation site in monomeric sarcosine oxidase: role of lys265 in catalysis (2008), Biochemistry, 47, 9124-9135.
[Saito 2007] Saito, M.; Kanno, M.; Iizuka, H.; Suzuki, H. Kinetic studies on the role of Lys-171 and Lys-358 in the beta subunit of sarcosine oxidase from Corynebacterium sp. U-96 (2007), J. Biochem., 141, 799-815.
[Liu 2010] Liu, H.; Sun, G.; Ma, X.; Sun, L.; Lu, X.; Zhang, P. Purification and characterization of a sarcosine oxidase from Bacillus sp. BSD-8 (2010), Chin. J. Biotechnol., 26, 335-340.
[Lee 2012] Lee, S.; Jia, B.; Pham, B.P.; Shao, Y.; Kwak, J.M.; Cheong, G.W. Architecture and characterization of sarcosine oxidase from Thermococcus kodakarensis KOD1 (2012), Extremophiles, 16, 87-93.
[Pundir 2011] Pundir, C.; Chauhan, N.; Kumari, G.; Vandana, C. Immobilization of Arthrobacter sarcosine oxidase onto alkylamine and arylamine glass and its application in serum sarcosine determination (2011), Indian J. Biotechnol., 10, 219-223.
[Saito 2012] Saito, M.; Itoh, A.; Suzuki, H. Deuterium kinetic isotope effects in heterotetrameric sarcosine oxidase from Corynebacterium sp. U-96: the anionic form of the substrate in the enzyme-substrate complex is a reactive species (2012), J. Biochem., 151, 633-642.
[Pietra 2015] Pietra, F. On the quest of dioxygen by monomeric sarcosine oxidase. A molecular dynamics investigation (2015), Chem. Biodivers., 12, 1163-1171 .
[Tong 2014] Tong, Y.; Xin, Y.; Yang, H.; Zhang, L.; Wang, W. Efficient improvement on stability of sarcosine oxidase via poly-lysine modification on enzyme surface (2014), Int. J. Biol. Macromol., 67, 140-146 .
[Xin 2016] Xin, Y.; Zheng, M.; Wang, Q.; Lu, L.; Zhang, L.; Tong, Y.; Wang, W. Structural and catalytic alteration of sarcosine oxidase through reconstruction with coenzyme-like ligands (2016), J. Mol. Catal. B, 133, S250-S258.
[Ida 2005b] Ida, K.; Moriguchi, T.; Suzuki, H. Crystal structure of heterotetrameric sarcosine oxidase from Corynebacterium sp. U-96 (2005), Biochem. Biophys. Res. Commun., 333, 359-366 .
[Jorns 1985] Jorns, M.S. Properties and catalytic function of the two nonequivalent flavins in sarcosine oxidase (1985), Biochemistry, 24, 3189-3194 .
[Hayashi 1983c] Hayashi, S.; Suzuki, M.; Nakamura, S. Steady-state kinetics and spectral properties of Corynebacterium sarcosine oxidase (1983), Biochim. Biophys. Acta, 742, 630-646 .
[Zheng 2018] Zheng, M.; Hao, M.; Fan, G.; Zhang, Y.; Xin, Y.; Zhang, L. Preparation, reconstruction, and characterization of a predicted Thermomicrobium roseum sarcosine oxidase (2018), Mol. Catal., 455, 132-142 .
[Xin 2019] Xin, Y.; Hao, M.; Fan, G.; Zhang, Y.; Zhang, L. Soluble expression of Thermomicrobium roseum sarcosine oxidase and characterization of N-demethylation activity (2019), Mol. Catal., 464, 48-56 .
[Abe 2017] Abe, Y.; Shoji, M.; Nishiya, Y.; Aiba, H.; Kishimoto, T.; Kitaura, K. The reaction mechanism of sarcosine oxidase elucidated using FMO and QM/MM methods (2017), Phys. Chem. Chem. Phys., 19, 9811-9822 .
[Shoji 2020] Shoji, M.; Abe, Y.; Boero, M.; Shigeta, Y.; Nishiya, Y. Reaction mechanism of N-cyclopropylglycine oxidation by monomeric sarcosine oxidase (2020), Phys. Chem. Chem. Phys., 22, 16552-16561 .